O-aminobenzaldehyde (cpd33206) in ModelSEED biochemistry

formula C7H7NO, charge 0, mass 121.138; SMILES Nc1ccccc1C=O; InChIKey FXWFZIRWWNPPOV-UHFFFAOYSA-N

MetaCyc CPD-16172

Formed in:
- H2O + 2-Formylaminobenzaldehyde => Formate + H+ + O-aminobenzaldehyde (rxn46801)
- H+ + alpha-aminophenyl glyoxylate => CO2 + O-aminobenzaldehyde (rxn60642)
Consumed in:
- NADPH + O2 + H+ + O-aminobenzaldehyde => 2 H2O + NADP + 2,1-benzoxazole (rxn40981)
- NADPH + O2 + O-aminobenzaldehyde => H2O + NADP + Anthranilate (rxn41550)
- NADH + O2 + O-aminobenzaldehyde => H2O + NAD + Anthranilate (rxn46750)